Regulated entity: FBLIM1
Type: protein
Organism: Homo sapiens
Identifier: Q8WUP2
Protein name: Filamin-binding LIM protein 1

Curated causal relations that act on it:
- FERMT1 (Fermitin family homolog 1) up-regulates the activity of FBLIM1 by binding.
  Evidence (PMID 24165133; Mus musculus, NIH-3T3 cell): Kindlin binds migfilin tandem LIM domains and regulates migfilin focal adhesion localization and recruitment dynamics. Two integrin-binding proteins present in FAs, kindlin-1 and kindlin-2, are important for integrin activation, FA formation, and signaling. By binding filamin, migfilin provides a link between kindlin and the actin cytoskeleton.
- FERMT2 (Fermitin family homolog 2) up-regulates the activity of FBLIM1 by binding.
  Evidence (PMID 26037143; Homo sapiens, HEK-293 cell): Here we report that Src binds to and phosphorylates Kindlin-2 at Y193. Reciprocally, Kindlin-2-Y193 phosphorylation activates and maintains Src kinase activity. Kindlin-2-Y193 phosphorylation is also involved in its binding capacity with Migfilin and the recruitment of Migfilin to the focal adhesions. Functionally, we demonstrate that Kindlin-2-Y193 phosphorylation regulates Kindlin-2-mediated cell spreading and migration.
  Evidence (PMID 24165133; Mus musculus, NIH-3T3 cell): Kindlin binds migfilin tandem LIM domains and regulates migfilin focal adhesion localization and recruitment dynamics. Two integrin-binding proteins present in FAs, kindlin-1 and kindlin-2, are important for integrin activation, FA formation, and signaling. By binding filamin, migfilin provides a link between kindlin and the actin cytoskeleton.
- FERMT3 (Fermitin family homolog 3) up-regulates the activity of FBLIM1 by binding.
  Evidence (PMID 24165133; Mus musculus, NIH-3T3 cell): Kindlin binds migfilin tandem LIM domains and regulates migfilin focal adhesion localization and recruitment dynamics. Two integrin-binding proteins present in FAs, kindlin-1 and kindlin-2, are important for integrin activation, FA formation, and signaling. By binding filamin, migfilin provides a link between kindlin and the actin cytoskeleton.
- Kindlin (protein family: FERMT3, FERMT2, FERMT1) up-regulates the activity of FBLIM1 by binding.
  Evidence (PMID 24165133; Mus musculus, NIH-3T3 cell; inferred from 70% family members): Kindlin binds migfilin tandem LIM domains and regulates migfilin focal adhesion localization and recruitment dynamics. Two integrin-binding proteins present in FAs, kindlin-1 and kindlin-2, are important for integrin activation, FA formation, and signaling. By binding filamin, migfilin provides a link between kindlin and the actin cytoskeleton.